Drug group: Pheneticillin
KEGG drug group DG00538

Class:
- Antibacterial
- DG01710  beta-Lactam antibiotic
- DG01713  Penicillin skeleton group
- DG01480  Penicillin
- DG01778  beta-Lactamase sensitive penicillin

Members:
- D08350  Pheneticillin (INN)
- D01178  Phenethicillin potassium (JP18)

Comment:
- ATC code: J01CE05
